Organism: Homo sapiens

Receptors in cell-cell communication lists:
1. RPSA (Small ribosomal subunit protein uS2): listed by Baccin 2019 (via LIANA), CellTalkDB, ConnectomeDB2025, EMBRACE (via LIANA), LIANA consensus, LRdb, NicheNet v1, NicheNet v2, OmniPath ligrecextra, Ramilowski 2015, connectomeDB2020, iTALK; secreted ligand; literature supported; stimulation; PMID 2970671
2. ITGB1 (Integrin beta-1): listed by CellTalkDB, ConnectomeDB2025, LRdb, NicheNet v1, NicheNet v2, OmniPath ligrecextra; predicted; stimulation; PMID 32196115, 16413178
3. ITGB4 (Integrin beta-4): listed by CellTalkDB, ConnectomeDB2025, LRdb, NicheNet v1, NicheNet v2, OmniPath ligrecextra; predicted; stimulation; PMID 32196115, 16413178, 7721947, 10671376
4. DAG1 (Dystroglycan 1): listed by CellChatDB (via LIANA), CellChatDB v2, ConnectomeDB2025, LIANA consensus, OmniPath ligrecextra; LAMININ signalling; ecm-receptor; KEGG: hsa04512; inferred from the human pair; stimulation; PMID 16709410, 7925941
5. ITGA3 (Integrin alpha-3): listed by CellTalkDB, LRdb, NicheNet v1, NicheNet v2, OmniPath ligrecextra; predicted; stimulation; PMID 32196115
6. CD44 (CD44 antigen): listed by CellChatDB (via LIANA), CellChatDB v2, LIANA consensus, OmniPath ligrecextra; LAMININ signalling; ecm-receptor; KEGG: hsa04512; stimulation
7. ITGA2+ITGB1: listed by CellChatDB (via LIANA), CellChatDB v2, LIANA consensus, OmniPath ligrecextra; LAMININ signalling; ecm-receptor; KEGG: hsa04512
8. ITGA3+ITGB1: listed by CellChatDB (via LIANA), CellChatDB v2, LIANA consensus, OmniPath ligrecextra; LAMININ signalling; ecm-receptor; KEGG: hsa04512
9. ITGA6+ITGB1: listed by CellChatDB (via LIANA), CellChatDB v2, LIANA consensus, OmniPath ligrecextra; LAMININ signalling; ecm-receptor; KEGG: hsa04512
10. ITGA6+ITGB4: listed by CellChatDB (via LIANA), CellChatDB v2, LIANA consensus, OmniPath ligrecextra; LAMININ signalling; ecm-receptor; KEGG: hsa04512
11. ITGA7+ITGB1: listed by CellChatDB (via LIANA), CellChatDB v2, LIANA consensus, OmniPath ligrecextra; LAMININ signalling; ecm-receptor; KEGG: hsa04512
12. ITGA9+ITGB1: listed by CellChatDB (via LIANA), CellChatDB v2, LIANA consensus, OmniPath ligrecextra; LAMININ signalling; ecm-receptor; KEGG: hsa04512
13. ITGAV+ITGB8: listed by CellChatDB (via LIANA), CellChatDB v2, LIANA consensus, OmniPath ligrecextra; LAMININ signalling; ecm-receptor; KEGG: hsa04512
14. ITGA6 (Integrin alpha-6): listed by ConnectomeDB2025, NicheNet v1, NicheNet v2; predicted; PMID 16413178, 7721947
15. SV2A (Synaptic vesicle glycoprotein 2A): listed by CellChatDB (via LIANA), CellChatDB v2, OmniPath ligrecextra; LAMININ signalling; ecm-receptor; KEGG: hsa04512; stimulation
16. SV2B (Synaptic vesicle glycoprotein 2B): listed by CellChatDB (via LIANA), CellChatDB v2, OmniPath ligrecextra; LAMININ signalling; ecm-receptor; KEGG: hsa04512; stimulation
17. SV2C (Synaptic vesicle glycoprotein 2C): listed by CellChatDB (via LIANA), CellChatDB v2, OmniPath ligrecextra; LAMININ signalling; ecm-receptor; KEGG: hsa04512; stimulation
18. ITGA1+ITGB1: listed by CellChatDB (via LIANA), CellChatDB v2; LAMININ signalling; ecm-receptor; KEGG: hsa04512
19. ITGA7 (Integrin alpha-7): listed by ConnectomeDB2025, NicheNet v1; predicted; PMID 16413178
20. A0A0C4DG17: listed by OmniPath ligrecextra; PMID 2970671
21. PLAUR (Urokinase plasminogen activator surface receptor): listed by NicheNet v1; predicted
22. RPSAP58: listed by NicheNet v2

Ligand: LAMB2
Protein name: Laminin subunit beta-2